# The Eukaryotic and Bacterial Endocytosis (EBE) Family (TC 9.C.13)

Transporter Classification Database family. Class 9: Incompletely Characterized Transport Systems; subclass 9.C: Functionally characterized transporters lacking identified sequences.

Endocytosis is a process by which extracellular material such as macromolecules can be incorporated into cells via a membrane-trafficking system. Thus, endocytosis is a cellular process in which substances are brought into the cell. The material to be internalized is surrounded by an area of cell membrane, which then buds off inside the cell to form a vesicle containing the ingested material. Endocytosis includes pinocytosis and phagocytosis (Hallett 2020). Endocytic pathways have been described for slime molds (Vines and King 2019), animals ((Hartenstein and Martinez 2019; Rudolf and Straka 2019) plants (Fan et al. 2015; Ivanov and Vert 2020), fungi (Dimou and Diallinas 2020), and single celleds eukaryotes (Wideman et al. 2014). The machinery for endocytosis of the epidermal growth factor receptor coordinates the transport of incoming hepatitis B virus to the endosomal network ((Iwamoto et al. 2020). We refer to such endocytic mechanisms as Bulk Transport, and this topic is not covered in detail in TCDB which focuses on molecular transport. Endocytosis of nutrient transporters in fungi provides a mechanism of regulating nutrient uptake, and this topic has been reviewed (Barata-Antunes et al. 2021).

Although universal among eukaryotes, endocytosis has only recently been identified in Bacteria or Archaea. Intracellular membranes are known to compartmentalize cells of bacteria in the phylum Planctomycetes, suggesting the potential for endocytosis and membrane trafficking in members of this phylum. Lonhienne et. al, (2010) showed that cells of the planctomycete Gemmata obscuriglobus have the ability to take up proteins present in the external milieu in an energy-dependent process analogous to eukaryotic endocytosis, and that internalized proteins are associated with vesicle membranes. Occurrence of such an ability in a bacterium is consistent with autogenous evolution of endocytosis and the endomembrane system in an ancestral noneukaryotic cell.